Reaction: 4-Methoxybenzoylformic acid <-> CO2 + 4-Methoxybenzaldehyde (SABIO-RK)

Enterobacter cloacae: indolepyruvate decarboxylase (EC 4.1.1.74), ipdC (P23234). Source: Studies on structure-function relationships of indolepyruvate decarboxylase from Enterobacter cloacae, a key enzyme of the indole acetic acid pathway (PMID 12752452).
  4-Methoxybenzoylformic acid => CO2 + 4-Methoxybenzaldehyde; rate law Michaelis-Menten; recombinant; pH 6.5, 30 °C; kcat/Km(4-Methoxybenzoylformic acid) 3000 M^-1 s^-1, concentration(4-Methoxybenzoylformic acid) 0 to 0.004 M, kcat 3.5 ± 0.09 s^-1, Km(4-Methoxybenzoylformic acid) 0.001043 ± 3.3e-05 M